Model of the function of CTTNBP2 at dendritic spines
Cortactin-Binding Protein 2 Modulates the Mobility of Cortactin and Regulates Dendritic Spine Formation and Maintenance. Yi-Kai Chen, et al. J Neurosci. 2012 Jan 18;32(3):1043-1055. PMC6621164, F9

Model of the function of CTTNBP2 at dendritic spines. A, Protein–protein interactions of CTTNBP2 and cortactin and the potential regulatory signals of actin cytoskeleton dynamics. Cortactin interacts with the Arp2/3 complex through its N-terminal region and binds F-actin via the middle repeat domains. The C-terminal SH3 domain of cortactin is the binding site for CTTNBP2. Src and ERK phosphorylation of cortactin influences the activity of cortactin. In addition to directly binding to the F-actin cytoskeleton, cortactin may also regulate F-actin branching through the Rac1-IRSp53-WAVE pathway. CTTNBP2NL, a molecule sharing similarity with CTTNBP2, associates with the PP2A protein complex, which contains PP2A, striatins, Mob3, and FAM40A/B. Striatins are highly enriched at dendritic spines (), and the Mob protein family has been shown to regulate synapse formation in Drosophila (). FAM40A and FAM40B have recently been shown to modulate the actin cytoskeleton (). It is unclear whether CTTNBP2 also associates with the PP2A complex in neurons; if so, the PP2A complex likely dephosphorylates the cortactin–CTTNBP2 complex and regulates F-actin dynamics. B, CTTNBP2 regulates cortactin distribution at dendritic spines and thus maintains spine structure. The presence of CTTNBP2 targets cortactin to the dendritic spines. When CTTNBP2 is knocked down, cortactin is not efficiently targeted to dendritic spines, leading to shrinkage of the spines. When cortactin is overexpressed in CTTNBP2 knock-down neurons, the ectopic distribution of cortactin into the dendritic spines maintains the spine structure and rescues the defects caused by CTTNBP2 knockdown. Thus far, it is unclear what mechanism or molecule anchors CTTNBP2 at the dendritic spines.

Possible Homo sapiens genes, matched automatically to the figure's text: RAC1, SRC, CTTNBP2
